Strategies for co-delivery of STING agonists and anticancer agents
Nanotechnology-driven STING regulation for on-demand therapy. Qianwen Mu, et al. Acta Pharm Sin B. 2026 May;16(5). PMC13198241, F4

Strategies for co-delivery of STING agonists and anticancer agents. (A) The therapeutic efficacy of CDN-NPs was evaluated using various murine preclinical tumor models. Exploring the involvement of both cancer cells and host cells, with particular focus on immune cells, in determining the therapeutic outcomes of CDN-NPs120. Reprinted with the permission from Ref. 120. Copyright © 2023, Nat Nanotechnol. (B) Schematic illustration of the self-assembly of PS3D1@DMXAA NPs for redox-responsive drug release in tumor cells. The NPs induce tumor cell death and the secretion of chemokine CCL4, promoting the infiltration of CD103+ DCs into the TME. Concurrently, DMXAA activates the cGAS–STING pathway within CD103+ DCs. STING activation enhances the maturation of CD103+ DCs and facilitates the uptake of tumor-associated antigens (TAAs), promoting their migration to draining lymph nodes and the cross-presentation of TAAs. This process initiates the activation of TAA-specific effector CD8+ cytotoxic T lymphocytes. Furthermore, through the induction of CXCL9 and CXCL10, the immune-suppressive TME is reprogrammed to favor immune activation, supporting the recruitment of TAA-specific CD8+ T cells123. Reprinted with the permission from Ref. 123. Copyright © 2020, Sci Adv

Possible Homo sapiens genes, matched automatically to the figure's text: CD4, CCL4, CXCL9, CXCL10
